Designing of a next generation multiepitope based vaccine (MEV) against SARS-COV-2: Immunoinformatics and in silico approaches
Designing of a next generation multiepitope based vaccine (MEV) against SARS-COV-2: Immunoinformatics and in silico approaches. Muhammad Tahir ul Qamar, et al. PLoS One. 2020;15(12):e0244176. PMC7755200, Fig 11

The vaccine enters into cell, attached to dendritic cells (DC) and macrophages (MP) via toll like receptors (TLRs), and thus in turn trigger innate immune response. Then, antigen-presenting cells (APC) processed the vaccine’s epitopes and presented it to the T-cell which in turn trigger adaptive immune response. The T-cell prompt other immune cells or directly kills the infected cells (cellular immune response), whereas plasma B-cells (PLBC) produced antibodies to neutralize the viruses and memory B-cells (MBC) store all the information to trigger robust immune response in the case of re-infection (humoral immune response). (CD: cluster of differentiation; MHC: major histocompatibility complex; TCR: T-cell receptors; CTL: cytotoxic T lymphocytes; IFNs: Interferons; NK: natural killer cells). Figure was created using BioRender (https://biorender.com/).
